Source: MetaCyc pathway diagram

Processes:
1. H2O + (S)-(+)-allantoin => allantoate + H+
   catalysed by: AllB (needs or is activated by Co2+, Zn2+) (inhibited by L-dithiothreitol, Cu2+); allantoinase; allantoinase [peroxisome]
2. allantoate + H2O => (S)-ureidoglycolate + urea
   catalysed by: allantoicase (needs or is activated by Mn2+) (inhibited by glyoxylate); PuuF (inhibited by (S)-ureidoglycolate, Cu2+, Hg2+); allantoicase (needs or is activated by urea-1-carboxylate)

This is the pathway allantoin degradation to ureidoglycolate I (urea producing)

Identifier: PWY-5697
